MNXR197997: demethylspheroidene O-methyltransferase

Reaction: S-adenosyl-L-homocysteine + H(+) + spheroidene = S-adenosyl-L-methionine + demethylspheroidene
Mass and charge balanced.
EC numbers: 2.1.1.210 (demethylspheroidene O-methyltransferase)

The same reaction in each source database:
- MetaCyc RXN-10669: S-adenosyl-L-methionine + demethylspheroidene => spheroidene + S-adenosyl-L-homocysteine + H+
